Ggnbp1 (MGI:MGI:3055306)
GO-CAM causal activity model. Organism: Mus musculus.

Annotated activities:
- Ggnbp1 has protein binding; input Ggn [physical interaction: PMID 15642376]
Other statements:
- Ggnbp1 (located in Golgi apparatus) [direct assay: PMID 15642376]
- Ggnbp1 (located in plasma membrane) [direct assay: PMID 15642376]